EHF
Organism: Homo sapiens
Identifier: Q9NZC4
Protein name: ETS homologous factor

Regulation collected from pathway and interaction resources:
1. ELF3 (ETS-related transcription factor Elf-3) activates EHF [SPIKE, Wang; PMID 17145710, 17353931]
2. ESR1 (Estrogen receptor) regulates transcription of EHF [HTRIdb, PAZAR, ReMap, DoRothEA confidence B; PMID 18414489]
3. STAT6 (Signal transducer and activator of transcription 6) regulates transcription of EHF [PAZAR; PMID 21828071]

Intercellular roles and location: intracellular